Pathway figure: A, iridoid biosynthetic pathway
Paper: Iridoid-specific Glucosyltransferase from Gardenia jasminoides. Mai Nagatoshi, et al. J Biol Chem. 2011 Sep 16;286(37):32866-32874. PMC3173207, F1
Text mining of the figure suggests these Homo sapiens genes: ADH4, ADH5, ADH7, ADH1C, ADH1B, ADHFE1, ADH1A, ADH6

Caption: A, iridoid biosynthetic pathway. B, proposed biosynthetic pathway from iridotrial to geniposide based on the present results. G10H, geraniol 10-hydroxylase; ADH, acyclic monoterpene primary alcohol dehydrogenase; MC, monoterpene cyclase; MIAs, monoterpenoid indole alkaloids.
